Protein complexes predicted from mass spectrometry experiments, hu.MAP 3.0, confidence level 2 of 6 (1 is the highest)
Organism: Homo sapiens
Each line gives the genes, then the name.

PTPN13, GALNT3, DDX60L, DZIP1, ZCCHC10, SETDB2, SENP7 -> Complex 06789.1
RALA, CYBRD1 -> Complex 06790.1
SCD, XPO1, AGPAT2, TM9SF1, XPOT, ACSL4, ABCB7, ATP1A3, ABCC1, VDAC2, ATP1B3, CSE1L, TRIP13, GPAT3, COX15, GPAT4, THEM6, LPGAT1, GCN1, NUP205, CHP1, ALG1, DERL2, TMEM126A, TMEM165, ATXN10, DHCR7, AMFR, AFG3L2, AUP1, CEPT1 -> Complex 06791.1
NKX2-5, SPANXN3, LRRTM3, SELENOH, RHOBTB2, FBXW2, ARIH1 -> Complex 06792.1
B3GALT4, ACSL6 -> Complex 06793.1
NEFM, NEFH -> Complex 06794.1
RIC1, RGP1 -> Complex 06795.1
TCL1B, MAGI3 -> Complex 06796.1
APBB1, CCN6, APLP1, APLP2, SYDE2, APBB2 -> Complex 06797.1
LDHA, LDHB, ACADM -> Complex 06798.1
NKTR, EIF4A3, NKAPD1, GPALPP1, SNIP1, MAGOHB, PNN, CCDC9 -> Complex 06799.1
PRICKLE4, METAP1D -> Complex 06800.1
VPS4B, TUFM -> Complex 06801.1
WIZ, XAGE3, ZNF462, EHMT2, ADNP, ZNF644, EHMT1, Q9UEU5 -> Complex 06802.1
RTL8C, NPY2R, MTFR2, SIMC1 -> Complex 06803.1
KMT2C, ASH2L -> Complex 06804.1
ALDH1A2, CA4, OR3A1, ANKRD33 -> Complex 06805.1
AMY2A, GYS1, GYG1, GBE1, PPP1R3B -> Complex 06806.1
MMP16, FAM171B, NRSN1 -> Complex 06807.1
DCAF8L2, RBX1, CUL4A, CUL4B, DDB1, BRWD3, CRBN, DDA1, DTL, DCAF1 -> Complex 06808.1
CLDN3, DNLZ, VASH1, ISOC2 -> Complex 06809.1
CST3, CTSC, WFDC9 -> Complex 06810.1
NUP42, RAE1, GLE1, Q9GZY0, NXT1 -> Complex 06811.1
DDR1, TMEM200A, BET1L, FHOD1 -> Complex 06812.1
FGF4, SDC1, FARP1 -> Complex 06813.1
KHDRBS3, KHDRBS2, YRDC -> Complex 06814.1
ITGB1, ITGA2, ITGA3, ITGA8, ITGA9 -> Complex 06815.1
CAPN15, NBEAL1, PRICKLE2, PRICKLE1, ANKIB1, KCNE3 -> Complex 06816.1
PLEKHN1, ELP3 -> Complex 06817.1
OS9, ERLEC1 -> Complex 06818.1
PFDN6, FBXW4, VBP1, DCAF5, PFDN5, WSB2, PFDN2 -> Complex 06819.1
PSG1, ANKRD46 -> Complex 06820.1
SLIT3, HOXC6, CCL3, XTBD1, BEX4, HS3ST3B1 -> Complex 06821.1
STIM1, METTL6 -> Complex 06822.1
AKAP3, PRKAR1A, GPR161, AKAP19, SCN11A, PALM2AKAP2 -> Complex 06823.1
GBP2, ADD1, ADD2, ANKRD29, ADD3 -> Complex 06824.1
PFN2, NAA80, SESN1 -> Complex 06825.1
HTRA2, CXCL1, TRAF2, TRAF1, BIRC3, IKBKE, TANK -> Complex 06826.1
HSPA12A, AKAP12 -> Complex 06827.1
SCGB2A2, NOMO2, BRINP3, ADAMTS17, SEMA4D, NXPE3 -> Complex 06828.1
